Particulate Matter (part 33 of 42)
Mus musculus, Comparative Toxicogenomics Database, MeSH D052638

- [Air Pollutants results in increased abundance of Particulate Matter] which results in increased expression of TKFC mRNA (PMID 32579111)
- [Air Pollutants results in increased abundance of Particulate Matter] which results in increased expression of TLCD3B mRNA (PMID 32579111)
- [Air Pollutants results in increased abundance of Particulate Matter] which results in increased expression of TLE2 mRNA (PMID 32579111)
- [Air Pollutants results in increased abundance of Particulate Matter] which results in increased expression of TLE3 mRNA (PMID 32579111)
- [Particulate Matter results in increased abundance of Nitrates] which results in increased expression of TLE3 mRNA (PMID 35964746)
- [Particulate Matter results in increased abundance of Nitrates] which results in increased expression of TLE5 mRNA (PMID 35964746)
- [Particulate Matter results in increased abundance of Nitrates] which results in increased expression of TLK1 mRNA (PMID 35964746)
- [Particulate Matter results in increased abundance of Nitrates] which results in increased expression of TLN1 mRNA (PMID 35964746)
- [Particulate Matter results in increased abundance of Nitrates] which results in increased expression of TLNRD1 mRNA (PMID 35964746)
- [Air Pollutants results in increased abundance of Particulate Matter] which results in increased expression of TLR1 mRNA (PMID 20932730)
- [Particulate Matter results in increased abundance of Nitrates] which results in increased expression of TLR1 mRNA (PMID 35964746)
- Polyphenols inhibits the reaction [[Air Pollutants results in increased abundance of Particulate Matter] which results in increased expression of TLR1 mRNA] (PMID 20932730)
- [Air Pollutants results in increased abundance of Particulate Matter] which results in decreased expression of TLR13 mRNA (PMID 29883952, 36008994)
- [4-methyl-N1-(3-phenylpropyl)benzene-1,2-diamine co-treated with Particulate Matter] results in decreased expression of TLR2 protein (PMID 31836503)
- astaxanthine inhibits the reaction [[Vehicle Emissions results in increased abundance of Particulate Matter] which results in increased expression of TLR2 mRNA] (PMID 33008094)
- Particulate Matter analog promotes the reaction [lipopolysaccharide, E coli O55-B5 results in increased expression of TLR2 mRNA] (PMID 12832678)
- Particulate Matter promotes the reaction [ovalbumin-alum results in increased expression of TLR2 protein] (PMID 29540228)
- Particulate Matter promotes the reaction [Ovalbumin results in increased expression of TLR2 protein] (PMID 31836503)
- [Vehicle Emissions results in increased abundance of Particulate Matter] which results in decreased expression of TLR2 mRNA (PMID 36246901)
- [Vehicle Emissions results in increased abundance of Particulate Matter] which results in increased expression of TLR2 mRNA (PMID 33008094)
- [Air Pollutants results in increased abundance of Particulate Matter] which results in increased expression of TLR3 mRNA (PMID 20932730)
- TLR3 protein affects the susceptibility to [Air Pollutants results in increased abundance of Particulate Matter] (PMID 35247710)
- [Air Pollutants results in increased abundance of Particulate Matter] which results in decreased expression of TLR4 mRNA (PMID 32004873)
- [Air Pollutants results in increased abundance of Particulate Matter] which results in increased expression of TLR4 mRNA (PMID 35795853)
- [Air Pollutants results in increased abundance of Particulate Matter] which results in increased expression of TLR4 protein (PMID 35795853, 39979029)
- astaxanthine inhibits the reaction [[Vehicle Emissions results in increased abundance of Particulate Matter] which results in increased expression of TLR4 mRNA] (PMID 33008094)
- lupeol inhibits the reaction [[Vehicle Emissions results in increased abundance of Particulate Matter] which results in increased expression of TLR4 protein] (PMID 39067743)
- [Particulate Matter analog co-treated with lipopolysaccharide, E coli O55-B5] results in increased expression of TLR4 mRNA (PMID 12832678)
- salvianolic acid B inhibits the reaction [[Air Pollutants results in increased abundance of Particulate Matter] which results in increased expression of TLR4 mRNA] (PMID 35795853)
- salvianolic acid B inhibits the reaction [[Air Pollutants results in increased abundance of Particulate Matter] which results in increased expression of TLR4 protein] (PMID 35795853)
- ST2825 inhibits the reaction [[Air Pollutants results in increased abundance of Particulate Matter] which results in increased expression of TLR4 mRNA] (PMID 35795853)
- ST2825 inhibits the reaction [[Air Pollutants results in increased abundance of Particulate Matter] which results in increased expression of TLR4 protein] (PMID 35795853)
- TLR4 gene mutant form results in increased susceptibility to Particulate Matter (PMID 29107071)
- TLR4 protein affects the reaction [[Vehicle Emissions results in increased abundance of Particulate Matter] which results in increased expression of TNF protein] (PMID 39067743)
- [Vehicle Emissions results in increased abundance of Particulate Matter] which results in increased expression of TLR4 mRNA (PMID 33008094)
- [Vehicle Emissions results in increased abundance of Particulate Matter] which results in increased expression of TLR4 protein (PMID 39067743)
- [Air Pollutants results in increased abundance of Particulate Matter] which results in decreased expression of TLR8 mRNA (PMID 36008994)
- [Air Pollutants results in increased abundance of Particulate Matter] which results in increased expression of TLR8 mRNA (PMID 20932730)
- [Particulate Matter results in increased abundance of Nitrates] which results in increased expression of TLR9 mRNA (PMID 35964746)
- [Air Pollutants results in increased abundance of Particulate Matter] which results in increased expression of TM2D1 mRNA (PMID 32579111)
- [Particulate Matter results in increased abundance of Nitrates] which results in increased expression of TM2D2 mRNA (PMID 35964746)
- [Air Pollutants results in increased abundance of Particulate Matter] which results in decreased expression of TM7SF2 mRNA (PMID 29883952)
- [Particulate Matter results in increased abundance of Nitrates] which results in increased expression of TM7SF3 mRNA (PMID 35964746)
- [Particulate Matter results in increased abundance of Nitrates] which results in increased expression of TMBIM4 mRNA (PMID 35964746)
- [Air Pollutants results in increased abundance of Particulate Matter] which results in decreased expression of TMC5 mRNA (PMID 29883952)
- [Particulate Matter results in increased abundance of Nitrates] which results in increased expression of TMC8 mRNA (PMID 35964746)
- [Air Pollutants results in increased abundance of Particulate Matter] which results in increased expression of TMCO1 mRNA (PMID 32579111)
- [Air Pollutants results in increased abundance of Particulate Matter] which results in increased expression of TMED2 mRNA (PMID 32579111)
- [Particulate Matter results in increased abundance of Nitrates] which results in increased expression of TMED7 mRNA (PMID 35964746)
- [Particulate Matter results in increased abundance of Nitrates] which results in increased expression of TMED9 mRNA (PMID 35964746)
- [Air Pollutants results in increased abundance of Particulate Matter] which results in increased expression of TMEM104 mRNA (PMID 32579111)
- [Particulate Matter results in increased abundance of Nitrates] which results in increased expression of TMEM109 mRNA (PMID 35964746)
- [Particulate Matter results in increased abundance of Nitrates] which results in increased expression of TMEM11 mRNA (PMID 35964746)
- [Air Pollutants results in increased abundance of Particulate Matter] which results in decreased expression of TMEM116 mRNA (PMID 29883952)
- [Particulate Matter results in increased abundance of Nitrates] which results in increased expression of TMEM123 mRNA (PMID 35964746)
- [Air Pollutants results in increased abundance of Particulate Matter] which results in increased expression of TMEM128 mRNA (PMID 32579111)
- [Air Pollutants results in increased abundance of Particulate Matter] which results in increased expression of TMEM131 mRNA (PMID 32579111)
- [Particulate Matter results in increased abundance of Nitrates] which results in increased expression of TMEM131L mRNA (PMID 35964746)
- [Air Pollutants results in increased abundance of Particulate Matter] which results in increased expression of TMEM132A mRNA (PMID 32579111)
- [Air Pollutants results in increased abundance of Particulate Matter] which results in increased expression of TMEM132D mRNA (PMID 29883952)
- [Air Pollutants results in increased abundance of Particulate Matter] which results in increased expression of TMEM145 mRNA (PMID 32579111)
- [Particulate Matter results in increased abundance of Nitrates] which results in increased expression of TMEM14C mRNA (PMID 35964746)
- [Air Pollutants results in increased abundance of Particulate Matter] which results in increased expression of TMEM151A mRNA (PMID 32579111)
- [Particulate Matter results in increased abundance of Nitrates] which results in increased expression of TMEM158 mRNA (PMID 35964746)
- [Particulate Matter results in increased abundance of Nitrates] which results in increased expression of TMEM160 mRNA (PMID 35964746)
- [Air Pollutants results in increased abundance of Particulate Matter] which results in increased expression of TMEM17 mRNA (PMID 32579111)
- [Air Pollutants results in increased abundance of Particulate Matter] which results in decreased expression of TMEM170B mRNA (PMID 29883952)
- [Particulate Matter results in increased abundance of Nitrates] which results in increased expression of TMEM176B mRNA (PMID 35964746)
- [Air Pollutants results in increased abundance of Particulate Matter] which results in increased expression of TMEM181A mRNA (PMID 32579111)
- [Air Pollutants results in increased abundance of Particulate Matter] which results in increased expression of TMEM181B-PS mRNA (PMID 32579111)
- [Air Pollutants results in increased abundance of Particulate Matter] which results in decreased expression of TMEM181C-PS mRNA (PMID 29883952)
- [Air Pollutants results in increased abundance of Particulate Matter] which results in increased expression of TMEM184B mRNA (PMID 32579111)
- [Particulate Matter results in increased abundance of Nitrates] which results in increased expression of TMEM19 mRNA (PMID 35964746)
- [Air Pollutants results in increased abundance of Particulate Matter] which results in increased expression of TMEM196 mRNA (PMID 29883952)
- [Air Pollutants results in increased abundance of Particulate Matter] which results in increased expression of TMEM201 mRNA (PMID 32579111)
- [Air Pollutants results in increased abundance of Particulate Matter] which results in increased expression of TMEM204 mRNA (PMID 29883952)
- [Air Pollutants results in increased abundance of Particulate Matter] which results in decreased expression of TMEM214 mRNA (PMID 29883952)
- [Particulate Matter results in increased abundance of Nitrates] which results in increased expression of TMEM222 mRNA (PMID 35964746)
- [Air Pollutants results in increased abundance of Particulate Matter] which results in increased expression of TMEM229A mRNA (PMID 32579111)
- [Particulate Matter results in increased abundance of Nitrates] which results in increased expression of TMEM242 mRNA (PMID 35964746)
- [Particulate Matter results in increased abundance of Nitrates] which results in increased expression of TMEM250 mRNA (PMID 35964746)
- [lipopolysaccharide, E coli O55-B5 co-treated with Particulate Matter] results in increased expression of TMEM252 mRNA (PMID 15522845)
- [Air Pollutants results in increased abundance of Particulate Matter] which results in decreased expression of TMEM255A mRNA (PMID 34356074, 39002939)
- [Air Pollutants results in increased abundance of Particulate Matter] which results in decreased expression of TMEM263 mRNA (PMID 29883952)
- [Vehicle Emissions results in increased abundance of Particulate Matter] which results in increased expression of TMEM35A mRNA (PMID 34429070)
- [Particulate Matter results in increased abundance of Nitrates] which results in increased expression of TMEM40 mRNA (PMID 35964746)
- [Air Pollutants results in increased abundance of Particulate Matter] which results in increased expression of TMEM47 mRNA (PMID 32579111)
- [Particulate Matter results in increased abundance of Nitrates] which results in increased expression of TMEM50A mRNA (PMID 35964746)
- [Air Pollutants results in increased abundance of Particulate Matter] which results in decreased expression of TMEM50B mRNA (PMID 29883952)
- [Particulate Matter results in increased abundance of Nitrates] which results in increased expression of TMEM50B mRNA (PMID 35964746)
- [Air Pollutants results in increased abundance of Particulate Matter] which results in decreased expression of TMEM54 mRNA (PMID 29883952)
- [Air Pollutants results in increased abundance of Particulate Matter] which results in increased expression of TMEM59 mRNA (PMID 32579111)
- [Air Pollutants results in increased abundance of Particulate Matter] which results in increased expression of TMEM63B mRNA (PMID 32579111)
- [Air Pollutants results in increased abundance of Particulate Matter] which results in increased expression of TMEM63C mRNA (PMID 32579111)
- [Air Pollutants results in increased abundance of Particulate Matter] which results in increased expression of TMEM70 mRNA (PMID 32579111)
- [Air Pollutants results in increased abundance of Particulate Matter] which results in decreased expression of TMEM79 mRNA (PMID 29883952)
- [Air Pollutants results in increased abundance of Particulate Matter] which results in increased expression of TMEM86B mRNA (PMID 32579111)
- [Particulate Matter results in increased abundance of Nitrates] which results in increased expression of TMEM9 mRNA (PMID 35964746)
- [Air Pollutants results in increased abundance of Particulate Matter] which results in increased expression of TMEM94 mRNA (PMID 32579111)
- [Particulate Matter results in increased abundance of Nitrates] which results in increased expression of TMEM9B mRNA (PMID 35964746)
- [Air Pollutants results in increased abundance of Particulate Matter] which results in decreased expression of TMOD1 mRNA (PMID 20932730)
- [Particulate Matter results in increased abundance of Nitrates] which results in decreased expression of TMOD1 mRNA (PMID 35964746)
- [Particulate Matter results in increased abundance of Nitrates] which results in increased expression of TMOD3 mRNA (PMID 35964746)
- [[Air Pollutants results in increased abundance of Particulate Matter] which co-treated with Ovalbumin] results in increased expression of TMPRSS11G mRNA (PMID 32846909)
- [Air Pollutants results in increased abundance of Particulate Matter] which results in decreased expression of TMPRSS4 mRNA (PMID 29883952)
- [Air Pollutants results in increased abundance of Particulate Matter] which results in increased expression of TMPRSS4 mRNA (PMID 32846909)
- [Particulate Matter results in increased abundance of Nitrates] which results in increased expression of TMSB10 mRNA (PMID 35964746)
- [Particulate Matter results in increased abundance of Nitrates] which results in increased expression of TMSB10B mRNA (PMID 35964746)
- [Air Pollutants results in increased abundance of Particulate Matter] which results in increased expression of TMSB4X mRNA (PMID 32579111)
- [Particulate Matter results in increased abundance of Nitrates] which results in increased expression of TMSB4X mRNA (PMID 35964746)
- [Vehicle Emissions results in increased abundance of Particulate Matter] which results in decreased expression of TMSB4X mRNA (PMID 31568751)
- [Particulate Matter results in increased abundance of Nitrates] which results in increased expression of TMUB1 mRNA (PMID 35964746)
- [Air Pollutants results in increased abundance of Particulate Matter] which results in decreased expression of TNC mRNA (PMID 32780721)
- [Air Pollutants results in increased abundance of Particulate Matter] which results in increased expression of TNC mRNA (PMID 36008994)
- 3-(4-methylphenylsulfonyl)-2-propenenitrile inhibits the reaction [Particulate Matter results in increased secretion of TNF protein] (PMID 16705808)
- Acetylcysteine inhibits the reaction [[Air Pollutants results in increased abundance of Particulate Matter] which results in increased expression of TNF protein] (PMID 29753072)
- Acetylcysteine inhibits the reaction [Particulate Matter results in increased secretion of TNF protein] (PMID 28555929)
- [[Air Pollutants results in increased abundance of Particulate Matter] which co-treated with Lipopolysaccharides] results in increased expression of TNF protein (PMID 35098763)
- [Air Pollutants results in increased abundance of Particulate Matter] which results in increased expression of TNF mRNA (PMID 20932730, 24886175, 25358444)
- [Air Pollutants results in increased abundance of Particulate Matter] which results in increased expression of TNF protein (PMID 29753072, 32569800, 35795853)
- [Air Pollutants results in increased abundance of Particulate Matter] which results in increased secretion of TNF protein (PMID 37792558)
- [asarum oil results in increased abundance of Oils, Volatile] inhibits the reaction [[Ovalbumin co-treated with Particulate Matter] results in increased expression of TNF mRNA] (PMID 35335934)
- astaxanthine inhibits the reaction [[Vehicle Emissions results in increased abundance of Particulate Matter] which results in increased expression of TNF mRNA] (PMID 33008094)
- Berberine inhibits the reaction [Particulate Matter results in increased expression of TNF protein] (PMID 37839514)
- [chelex results in decreased abundance of Metals] inhibits the reaction [Particulate Matter results in increased secretion of TNF protein] (PMID 26735168)
- Dexamethasone inhibits the reaction [[Ovalbumin co-treated with Particulate Matter] results in increased expression of TNF mRNA] (PMID 35335934)
- Dexamethasone inhibits the reaction [[Vehicle Emissions results in increased abundance of Particulate Matter] which results in increased expression of TNF protein] (PMID 39067743)
- lupeol inhibits the reaction [[Vehicle Emissions results in increased abundance of Particulate Matter] which results in increased expression of TNF protein] (PMID 39067743)
- N-(1,2,3,5,6,7-hexahydro-S-indacen-4-ylcarbamoyl)-4-(2-hydroxy-2-propanyl)-2-furansulfonamide inhibits the reaction [Particulate Matter results in increased expression of TNF mRNA] (PMID 32996690)
- N-(1,2,3,5,6,7-hexahydro-S-indacen-4-ylcarbamoyl)-4-(2-hydroxy-2-propanyl)-2-furansulfonamide inhibits the reaction [Particulate Matter results in increased expression of TNF protein] (PMID 32996690)
- necrostatin-1 inhibits the reaction [Particulate Matter results in increased expression of TNF mRNA] (PMID 35247514)
- [Ovalbumin co-treated with Particulate Matter] results in increased expression of TNF mRNA (PMID 35335934)
- [Particulate Matter co-treated with Dietary Fats] results in increased secretion of TNF protein (PMID 31513887)
- Particulate Matter promotes the reaction [Dietary Fats results in increased expression of TNF mRNA] (PMID 27128347)
- Particulate Matter promotes the reaction [[Palmitates co-treated with Lipopolysaccharides] results in increased expression of TNF protein] (PMID 29864471)
- Particulate Matter promotes the reaction [Palmitates results in increased expression of TNF mRNA] (PMID 29864471)
- Particulate Matter promotes the reaction [Palmitates results in increased expression of TNF protein] (PMID 29864471)
- [Particulate Matter results in increased abundance of 4-nitropyrene] which results in increased secretion of TNF protein (PMID 32007923)
- [Particulate Matter results in increased abundance of Polycyclic Aromatic Hydrocarbons analog] which results in decreased secretion of TNF protein (PMID 32007923)
- Particulate Matter results in increased expression of and results in increased secretion of TNF protein (PMID 31095431)
- [Polycyclic Aromatic Hydrocarbons co-treated with Particulate Matter] results in increased expression of TNF protein (PMID 19654922)
- Polymyxin B inhibits the reaction [Particulate Matter results in increased expression of TNF mRNA] (PMID 28555929)
- Polymyxin B inhibits the reaction [Particulate Matter results in increased expression of TNF protein] (PMID 28555929)
- Polymyxin B inhibits the reaction [Particulate Matter results in increased secretion of TNF protein] (PMID 28555929)
- Polymyxin B promotes the reaction [Acetylcysteine inhibits the reaction [Particulate Matter results in increased secretion of TNF protein]] (PMID 28555929)
- Polyphenols inhibits the reaction [[Air Pollutants results in increased abundance of Particulate Matter] which results in increased expression of TNF mRNA] (PMID 20932730)
- [Rotenone co-treated with Particulate Matter] results in increased expression of TNF mRNA (PMID 33823232)
- salvianolic acid B inhibits the reaction [[Air Pollutants results in increased abundance of Particulate Matter] which results in increased expression of TNF mRNA] (PMID 35795853)
- salvianolic acid B inhibits the reaction [[Air Pollutants results in increased abundance of Particulate Matter] which results in increased expression of TNF protein] (PMID 35795853)
- shikonin inhibits the reaction [[Tobacco Smoke Pollution results in increased abundance of Particulate Matter] which results in increased expression of TNF protein] (PMID 35787437)
- ST2825 inhibits the reaction [[Air Pollutants results in increased abundance of Particulate Matter] which results in increased expression of TNF mRNA] (PMID 35795853)
- ST2825 inhibits the reaction [[Air Pollutants results in increased abundance of Particulate Matter] which results in increased expression of TNF protein] (PMID 35795853)
- [Streptozocin co-treated with Particulate Matter] results in increased expression of TNF protein (PMID 23147376)
- TNF protein affects the reaction [Particulate Matter results in decreased expression of UCP1] (PMID 28917655)
- TNF protein affects the susceptibility to Particulate Matter (PMID 28917655)
- [Tobacco Smoke Pollution results in increased abundance of Particulate Matter] which results in increased expression of TNF protein (PMID 35787437)
- undecan-2-one inhibits the reaction [Particulate Matter results in increased expression of TNF protein] (PMID 35285579)
- [Vehicle Emissions results in increased abundance of Particulate Matter] which results in increased expression of TNF mRNA (PMID 31568751, 33008094, 33222683)
- [Vehicle Emissions results in increased abundance of Particulate Matter] which results in increased expression of TNF protein (PMID 33525689, 39067743)
- Vitamin D inhibits the reaction [Particulate Matter results in increased expression of TNF mRNA] (PMID 30698894)
- [Air Pollutants results in increased abundance of Particulate Matter] which results in increased expression of TNFAIP2 mRNA (PMID 32780721, 36008994)
- [Air Pollutants results in increased abundance of Particulate Matter] which results in decreased expression of TNFAIP3 mRNA (PMID 20932730, 29883952)
- [Air Pollutants results in increased abundance of Particulate Matter] which results in increased expression of TNFAIP3 mRNA (PMID 36008994, 37858773)
- [Particulate Matter results in increased abundance of Nitrates] which results in increased expression of TNFAIP8 mRNA (PMID 35964746)
- [Particulate Matter results in increased abundance of Nitrates] which results in increased expression of TNFAIP8L2 mRNA (PMID 35964746)
- [Air Pollutants results in increased abundance of Particulate Matter] which results in increased expression of TNFRSF10B mRNA (PMID 20932730)
- [Particulate Matter results in increased abundance of Nitrates] which results in increased expression of TNFRSF13B mRNA (PMID 35964746)
- [Air Pollutants results in increased abundance of Particulate Matter] which results in increased expression of TNFRSF13C mRNA (PMID 34416640)
- [Particulate Matter results in increased abundance of Nitrates] which results in increased expression of TNFRSF13C mRNA (PMID 35964746)
- TNFRSF1A results in increased susceptibility to Particulate Matter (PMID 22634322)
- [Air Pollutants results in increased abundance of Particulate Matter] which results in increased expression of TNFRSF1B mRNA (PMID 20932730)
- TNFRSF1B results in increased susceptibility to Particulate Matter (PMID 22634322)
- [Air Pollutants results in increased abundance of Particulate Matter] which results in decreased expression of TNFRSF21 mRNA (PMID 34356074)
- [Tetradecanoylphorbol Acetate co-treated with Benzo(a)pyrene co-treated with Particulate Matter] results in increased expression of TNFRSF21 mRNA (PMID 18353537)
- [Vehicle Emissions results in increased abundance of Particulate Matter] which results in decreased expression of TNFRSF8 mRNA (PMID 34429070)
- [Air Pollutants results in increased abundance of Particulate Matter] which results in decreased expression of TNFSF10 mRNA (PMID 20932730, 29883952)
- [Air Pollutants results in increased abundance of Particulate Matter] which results in decreased expression of TNFSF11 mRNA (PMID 34356074)
- [Air Pollutants results in increased abundance of Particulate Matter] which results in increased expression of TNFSF11 protein (PMID 37792558)
- [Air Pollutants results in increased abundance of Particulate Matter] which results in decreased expression of TNFSF13B mRNA (PMID 36008994)
- [Air Pollutants results in increased abundance of Particulate Matter] which results in increased expression of TNFSF13OS mRNA (PMID 29883952)
- [Air Pollutants results in increased abundance of Particulate Matter] which results in increased expression of TNFSF15 mRNA (PMID 36008994)
- [Air Pollutants results in increased abundance of Particulate Matter] which results in increased expression of TNFSF4 mRNA (PMID 29621558)
- [Soot results in increased abundance of Particulate Matter] which results in decreased expression of TNFSFM13 mRNA (PMID 37981204)
- [Air Pollutants results in increased abundance of Particulate Matter] which results in decreased expression of TNIK mRNA (PMID 29883952)
- [Air Pollutants results in increased abundance of Particulate Matter] which results in increased expression of TNK2 mRNA (PMID 32579111)
- [Air Pollutants results in increased abundance of Particulate Matter] which results in increased expression of TNKS1BP1 mRNA (PMID 32579111)
- [Air Pollutants results in increased abundance of Particulate Matter] which results in decreased expression of TNNC1 mRNA (PMID 34416640)
- [Air Pollutants results in increased abundance of Particulate Matter] which results in decreased expression of TNNC2 mRNA (PMID 32579111)
- [Air Pollutants results in increased abundance of Particulate Matter] which results in increased expression of TNNC2 mRNA (PMID 32780721)
- [Air Pollutants results in increased abundance of Particulate Matter] which results in increased expression of TNNI2 mRNA (PMID 32780721)
- [Air Pollutants results in increased abundance of Particulate Matter] which results in increased expression of TNNT2 mRNA (PMID 32780721)
- [Air Pollutants results in increased abundance of Particulate Matter] which results in increased expression of TNNT3 mRNA (PMID 32780721)
- [Air Pollutants results in increased abundance of Particulate Matter] which results in increased expression of TNP1 mRNA (PMID 29883952)
- [Air Pollutants results in increased abundance of Particulate Matter] which results in increased expression of TNRC18 mRNA (PMID 32579111)
- [Air Pollutants results in increased abundance of Particulate Matter] which results in increased expression of TNRC6A mRNA (PMID 32579111)
- [Air Pollutants results in increased abundance of Particulate Matter] which results in increased expression of TNRC6C mRNA (PMID 32579111)
- [Air Pollutants results in increased abundance of Particulate Matter] which results in increased expression of TOB2 mRNA (PMID 32579111)
- [Particulate Matter results in increased abundance of Nitrates] which results in increased expression of TOLLIP mRNA (PMID 35964746)
- [Air Pollutants results in increased abundance of Particulate Matter] which results in increased expression of TOM1L2 mRNA (PMID 32579111)
- [Particulate Matter results in increased abundance of Nitrates] which results in increased expression of TOMM34 mRNA (PMID 35964746)
- [Particulate Matter results in increased abundance of Nitrates] which results in increased expression of TOMM5 mRNA (PMID 35964746)
- [Particulate Matter results in increased abundance of Nitrates] which results in increased expression of TOMM70A mRNA (PMID 35964746)
- [Air Pollutants results in increased abundance of Particulate Matter] which results in decreased expression of TOP2A mRNA (PMID 36008994, 38705039)
- [Particulate Matter results in increased abundance of Nitrates] which results in increased expression of TOP2B mRNA (PMID 35964746)
- [Air Pollutants results in increased abundance of Particulate Matter] which results in increased expression of TOR3A mRNA (PMID 36008994)
- [Particulate Matter results in increased abundance of Nitrates] which results in increased expression of TOR3A mRNA (PMID 35964746)
- [Particulate Matter results in increased abundance of Nitrates] which results in increased expression of TOR4A mRNA (PMID 35964746)
- [Vehicle Emissions results in increased abundance of Particulate Matter] which results in increased expression of TOX3 mRNA (PMID 34429070)
- Melatonin inhibits the reaction [[Particulate Matter co-treated with Dietary Fats] results in increased acetylation of TP53 protein] (PMID 37994397)
